Pathway: phospholipid metabolism
Organism: Leuconostoc citreum (strain KM20)

Class: Lipid metabolism

Member: Phosphate acyltransferase, gene plsX (LCK_00447), UniProt B1MXM8, EC 2.3.1.274
  a fatty acyl-[ACP] + phosphate = an acyl phosphate + holo-[ACP] [RHEA:42292]
  Location: Cytoplasm
  Evidence for the pathway: by sequence model
